Kinetic measurements of one enzymatic reaction
Escherichia coli: galactokinase (EC 2.7.1.6), galK (P0A6T3). Source: Studies on the substrate specificity of Escherichia coli galactokinase (PMID 12816414).
  forward direction; rate law Michaelis-Menten; recombinant; pH 7.5, 30 °C; kcat 0.04833 s^-1, concentration(ATP) 0.01 M, concentration(unknown compound) 5.6e-06 M, concentration(D-Fucose) 0 to 0.008 M, Km(D-Fucose) 0.0049 M

Reaction: ATP + D-Fucose <-> ADP + 6-Deoxy-D-galactose 1-phosphate (SABIO-RK)